Relations of Homo sapiens NEXN-AS1 in Comparative Toxicogenomics Database, through Pathway Commons
Pathway Commons computed the links between genes from records about chemicals. Many just mean that two genes share a chemical or a treatment in the cited papers.

NEXN-AS1 controls expression of FRG2C [PMID 31878059]; GADD45G [PMID 31878059]; HSD17B7 [PMID 31878059]; HSPH1 [PMID 31878059]; MIAT [PMID 31878059]; TNF [PMID 31878059].
NEXN-AS1 is affected by (-)-epigallocatechin 3-gallate [PMID 22079256]; S-(1,2-dichlorovinyl)-L-cysteine [PMID 35811015]; beauvericin [PMID 32407736]; enniatin [PMID 32407736]; lipopolysaccharide [PMID 35811015]; methylisothiazolinone [PMID 31629900]; methylmercury chloride [PMID 31878059]; potassium chromate [PMID 22079256]; quercetin [PMID 21632981]; silicon dioxide [PMID 25895662].